7,8-H2pterin-6-yl-methyl-4-(beta-D-ribofuranosyl)aminobenzene 5'-phosphate (cpd22805) in ModelSEED biochemistry

formula C18H21N6O8P, charge -2, mass 480.0; SMILES Nc1nc2c(c(=O)[nH]1)N=C(CNc1ccc([C@@H]3O[C@H](COP(=O)([O-])[O-])[C@@H](O)[C@H]3O)cc1)CN2; InChIKey VNLUYZYZRAWLHI-NGFQHRJXSA-L

Synonyms: (1S)-1-(4-{[(2-amino-4-oxo-3,4,7,8-tetrahydropteridin-6-yl)methyl]amino}phenyl)-1,4-anhydro-5-O-phosphonato-D-ribitol; 7,8-dihydropterin-6-ylmethyl-4-(beta-D-ribofuranosyl)aminobenzene 5'-phosphate; N-[(7,8-Dihydropterin-6-yl)methyl]-4-(beta-D-ribofuranosyl)aniline 5'-phosphate; N-[(7,8-dihydropterin-6-yl)methyl]-4-(beta-D-ribofuranosyl)aniline 5'-phosphate

KEGG C20562; MetaCyc CPD-10766; ChEBI 72951

Formed in:
- 2-Amino-4-hydroxy-6-hydroxymethyl-7-8-dihydropteridinediphosphate + 4-(beta-D-ribofuranosyl)aminobenzene-5'-phosphate => PPi + 7,8-H2pterin-6-yl-methyl-4-(beta-D-ribofuranosyl)aminobenzene 5'-phosphate (rxn20800, EC 2.5.1.105)
- 7,8-H2pterin-6-ylmethyl-l-(4-aminophenyl)-1-deoxy-D-ribitol 5'-phosphate => 3 H+ + 7,8-H2pterin-6-yl-methyl-4-(beta-D-ribofuranosyl)aminobenzene 5'-phosphate (rxn20801)